Metformin inhibits cancer invasion and migration via AMPK signaling pathway
Mechanisms of metformin inhibiting cancer invasion and migration. Yong Chang Chen, et al. Am J Transl Res. 2020;12(9):4885-4901. PMC7540116, F1

Metformin inhibits cancer invasion and migration via AMPK signaling pathway. After uptake by the organic cation transporter (OCT), metformin causes a reduction in ATP via inhibition of the mitochondrial respiratory chain complex 1, leading to activation of AMPK. Similarly, metformin can inhibit mTORC1 by inhibiting IGF-1R. Activated AMPK may suppress mTORC1 and change the expression of proteins such as P70S6K, FAK and cyclin D1. Also, it can directly inhibit the expression of Hsp90α and H3K27me3 protein or inhibit the expression of TIP30 and p53 genes. At the same time, metformin-induced AMPK activation can inhibit VEGF and reduce angiogenesis. P70S6K, p70 S6 Kinase; FAK, Focal Adhesion Kinase; IGF-1R, insulin-like growth factor 1 receptor; Hsp90α, heat shock protein 90α; H3K27me3, histone H3 lysine 27 trimethylation; VEGF, vascular endothelial growth factor.

Automatic matches of the figure's words to Homo sapiens gene names (unchecked): IGF1, IGF1R, TSC1, DEPTOR, TSC2, CCND1
